Caption: hMENA11a delivers survival signals and promotes resistance to PI3K inhibition. (A) Overexpression of hMENA11a participates in receptor tyrosine kinase (RTK) and survival pathway activation. Specific silencing of hMENA11a inhibits RTK activation (i.e., P-HER3), favoring cell apoptosis. (B) Treatment of HER2+ breast cancer cell lines with PI3K inhibitors determines FOXO3a nuclear translocation and HER3 upregulation, a mechanism involved in therapy resistance. PI3K inhibitors induce phosphorylation of hMENA11a. In cells that are specifically silenced for hMENA11a and treated with PI3K inhibitors, FOXO3a is sequestered in the cytoplasm and does not shuttle into the nucleus and HER3 is not upregulated, rendering cells sensitive to therapy. BIM, Bcl2-interacting mediator of cell death; CASP9, caspase 9; FOXO3a, Forkhead box O3a; hMENA, human MENA; P-HER3, phospho-human epidermal growth factor receptor 3; RTK, receptor tyrosine kinase; P-AKT, phospho-protein kinase B; PARP, poly (ADP-ribose) polymerase; PI3K, phosphatidylinositol-3-kinase.
Paper: hMENA11a, a hMENA isoform sending survival signals. Paola Trono, et al. Mol Cell Oncol. 2016 Mar;3(2):e1083648. PMC4905527, Figure 1
Pathway figure: hMENA11a delivers survival signals and promotes resistance to PI3K inhibition
